# adhesion cytoskeleton adaptor
Organism: Homo sapiens
Source: Adhesome, functional category of intercellular communication
Parent category: intracellular intercellular related

Members (76):
- ABI1, ABI2, ABI3, ACTB, AJUBA, ANKRD28, BCAR1, CASS4, CAV1, CIB1, CIB2, CRK, CRKL, CSRP1, EZR, FABP3, FBLIM1, FERMT1, FERMT2, FERMT3, FHL2, GAB1, GRB2, GRB7, HAX1, IRS1, ITGB1BP1, LDB3, LIMS1, LIMS2, LPP, LPXN, MAPK8IP3, MSN, MYOM1, NCK2, NDEL1, NEDD9, NF2, NISCH, NUDT16L1, OSTF1, PALLD, PARVA, PARVB, PLEC, PPFIA1, PXN, RACK1, RDX
- SDCBP, SH2B1, SH3KBP1, SHARPIN, SHC1, SMPX, SORBS1, SORBS2, SORBS3, SRCIN1, SYNM, TES, TGFB1I1, TLN1, TNS1, TNS2, TRIP6, TSPAN1, TUBA1A, TUBA1B, TUBA4A, TUBA8, VCL, VIM, ZFYVE21, ZYX